MNXR198899: R07280

Reaction: 5-Amino-6--5-phosphoribitylaminouracil (MNXM1365375) + H2O (WATER) = 4--1-D-Ribitylamino-5-aminouracil (MNXM1371814) + phosphate (MNXM9)
Mass and charge balanced.
EC numbers: 3.1.3.-; 3.1.3.104 (5-amino-6-(5-phospho-D-ribitylamino)uracil phosphatase)

The same reaction in each source database:
- ModelSEED rxn05039 (R07280; 5-amino-6-(5-phosphoribitylamino)uracil phosphatase; PMDPHT; Pyrimidine phosphatase; pyrimidinephosphatase): H2O + 5-Amino-6--5-phosphoribitylaminouracil = Phosphate + 4--1-D-Ribitylamino-5-aminouracil
- ModelSEED rxn30766 (RIBOPHOSPHAT-RXN; 5-amino-6-(5-phosphoribitylamino)uracil phosphatase; PMDPHT; Pyrimidine phosphatase; pyrimidinephosphatase; reac_620): H2O + 5-Amino-6--5-phosphoribitylaminouracil = Phosphate + 4--1-D-Ribitylamino-5-aminouracil
- ModelSEED rxn31834 (5-amino-6-(5-phosphoribitylamino)uracil phosphatase; PMDPHT; Pyrimidine phosphatase; RIBOPHOSPHAT-RXN.d; pyrimidinephosphatase): H2O + 5-Amino-6--5-phosphoribitylaminouracil = Phosphate + 4--1-D-Ribitylamino-5-aminouracil
